Ghrelin
organism not stated, Comparative Toxicogenomics Database, MeSH D054439

Ghrelin binds to protein:
- GHSR (PMID 23921150)
